# F2RL3
Type: protein
Organism: Homo sapiens
Identifier: Q96RI0
Protein name: Proteinase-activated receptor 4

Curated causal relations that act on it:
F2 (Prothrombin) up-regulates F2RL3 by binding.
  Evidence (PMID 22318735; Homo sapiens): Thrombin activates platelets by binding and cleaving protease-activated receptors 1 and 4 (par1 and par4).

Thrombin (small molecule) up-regulates the activity of F2RL3 by chemical activation.
  Evidence (PMID 31160049; Homo sapiens, HEK-293A cell; Ligand-GPCR dataset): Here we systematically quantified ligand-induced interactions between 148 GPCRs and all 11 unique G alpha subunit C-termini. For each receptor, we probed chimeric G alpha subunit activation via a transforming growth factor-alpha (TGF alpha) shedding response in HEK293 cells lacking endogenous Gq/11- and G12/13- signaling.   We defined positive coupling if any member of the subfamily scored LogRAi ≥ -1 and negative coupling if all of the members scored LogRAi < -1 (Figure 3A-B). ROC analysis gives AUC = 0.78 (Figure S4A) when considering high-confidence known coupling data and suggested a threshold of LogRAi ≥ -1.0 for defining true couplings.   The score associated to this interaction has a LogRAi ≥ -1.0.